# Juvenile osteoporosis
Organism: Homo sapiens
Source: DisGeNet, disease

Members (3):
- DKK1, WNT1, WNT3A